IGF and Myogenesis (part 1 of 2)
Organism: Homo sapiens
SIGNOR pathway: SIGNOR-MyogenesisView

Skeletal myogenesis is the process of formation of the muscles that enable movement and breathing. Being an extraordinarily complex process, myogenesis is regulated at multiple levels, and transcriptional regulation naturally plays a big part during muscle formation.

Causal relations, from stimulus to outcome:
IGF1 (Insulin-like growth factor 1) up-regulates IGF1R by binding.
  Evidence (PMID 19029956; Homo sapiens): At the cellular level, the ligands IGF1, IGF2 and insulin bind to various members of the insulin receptor (IR) - IGF1 receptor (IGF1R) family.

IGF1 up-regulates PPP3CA (indirect).
  Evidence (PMID 10448861; Mus musculus, C2C12 cell, satellite cell, muscle, skeletal muscle, myotube): Treatment with igf-1 or insulin and dexamethasone mobilizes intracellular calcium, activates the ca2+/calmodulin-dependent phosphatase calcineurin, and induces the nuclear translocation of the transcription factor nf-atc1.

IGF1 up-regulates PPP3CB (indirect).
  Evidence (PMID 10448861; Mus musculus): Treatment with igf-1 or insulin and dexamethasone mobilizes intracellular calcium, activates the ca2+/calmodulin-dependent phosphatase calcineurin, and induces the nuclear translocation of the transcription factor nf-atc1.

IGF1 up-regulates the activity of IGF1R by binding.
  Evidence (PMID 21798082; Homo sapiens): Binding of IGF1 to its receptor leads to activation of its intrinsic tyrosine kinase and autophosphorylation, thus generating docking sites for insulin receptor substrate (IRS), which is also phosphorylated by the IGF1 receptor.

IGF1 up-regulates PPP3CC (indirect).
  Evidence (PMID 10448861; Mus musculus, C2C12 cell, satellite cell, muscle, skeletal muscle, myotube): Treatment with igf-1 or insulin and dexamethasone mobilizes intracellular calcium, activates the ca2+/calmodulin-dependent phosphatase calcineurin, and induces the nuclear translocation of the transcription factor nf-atc1.

CAMKK1 (Calcium/calmodulin-dependent protein kinase kinase 1) up-regulates CAMK4 by phosphorylation at Thr200 (EHQVLMKtVCGTPGY).
  Evidence (PMID 10770941; Homo sapiens): Ca(2+)/calmodulin-dependent protein kinase kinase (CaM-KK) is a novel member of the CaM kinase family, which specifically phosphorylates and activates CaM kinase I and IV
  Evidence (PMID 15769749; Homo sapiens): Phosphorylation of ca(2+)/cam-bound camkiv on its activation loop threonine (residue thr(200) in human camkiv) by ca(2+)/calmodulin-dependent kinase kinase leads to increased camkiv kinase activity.
  Evidence (PMID 15143065; Homo sapiens): In response to an increase in intracellular Ca2+, CaMKIV binds Ca2+/CaM and becomes phosphorylated on T200 by CaMKK.

CAMKK1 up-regulates the activity of AKT1 by phosphorylation at Thr308 (KDGATMKtFCGTPEY).
  Evidence (PMID 10833263): Protein kinase B (PKB) was recently reported to be activated on the phosphorylation of Thr(308) by Ca(2+)/calmodulin-dependent protein kinase kinase alpha (CaM-kinase kinase alpha), suggesting that PKB was regulated through not only the phosphoinositide 3-kinase pathway but also the Ca(2+)/calmodulin protein kinase pathway.

CyclinE/CDK2 (complex: CCNE2, CDK2) down-regulates MYOD1 by phosphorylation at Ser200 (YSGDSDAsSPRSNCS).
  Evidence (PMID 21902831; Homo sapiens): Cyclin e/cdk2 can phosphorylate myod at serine 200, which causes ubiquitination and degradation of this transcription factor during g1, preventing its accumulation and a commitment to differentiation.

CyclinE/CDK2 (complex) down-regulates the activity of RB1 by phosphorylation at Ser608 (TAADMYLsPVRSPKK).
  Evidence (PMID 10207050; C-33A cell): In the present assay, ΔP3,4HA repressed E2F-mediated transcription similarly to wild-type pRB, suggesting that phosphorylation at other sites on ΔP3,4HA can disrupt its interaction with E2F and that these two sites are not sufficient to regulate E2F binding on DNA. This result is consistent with another report which showed that mutation of the human sites 8 and 9 (human Ser608 and Ser612) repressed E2F-mediated transcription to the same level as wild-type pRB (2).   Surprisingly, no one CDK site regulated the interaction of pRB with E2F when E2F was bound to DNA. Instead, disruption of transcriptional repression resulted from accumulation of phosphate groups on the RB molecule.

RB1 (Retinoblastoma-associated protein) up-regulates MYOD1 by binding.
  Evidence (PMID 21902831; Homo sapiens): Cycline/cdk2 blocks myod-induced gene expression through the phosphorylation of rb, preventing rb from binding and transactivating myod, and triggering s phase entry instead of differentiation.

IGF1R (Insulin-like growth factor 1 receptor) up-regulates IGF1R by phosphorylation at Tyr973 (RLGNGVLyASVNPEY), Tyr1165 (RDIYETDyYRKGGKG).
  Evidence (PMID 7493944; in vitro): The insulin-like growth factor type I (IGF-I) receptor can become tyrosine phosphorylated and enzymatically activated either in response to ligand or because of the activity of the Src tyrosine kinase. We mapped the sites of IGF-I receptor autophosphorylation to peptides representing three different receptor domains: tyrosines 943 and 950 in the juxtamembrane region; tyrosines 1131, 1135, and 1136 within the kinase domain; and tyrosine 1316 in the carboxyl-terminal domain.
  Evidence (PMID 7493944; Homo sapiens): Insulin and insulin-like growth factor (IGF-I) receptors are heterotetrameric proteins consisting of two alpha-and two beta-subunits and members of the transmembrane tyrosine kinase receptors. Specific ligand binding to the receptor triggers a cascade of intracellular events, which begins with autophosphorylation of several tyrosine residues of the beta-subunit of the receptor.

IGF1R up-regulates the activity of AKT1 (indirect).
  Evidence (PMID 11715022; Mus musculus): We show that IGF-1 unexpectedly acts via Akt to antagonize calcineurin signalling during myotube hypertrophy.

IGF1R up-regulates the activity of IGF1R by phosphorylation at Tyr1161 (FGMTRDIyETDYYRK), Tyr1166 (DIYETDYyRKGGKGL), Tyr980 (YASVNPEyFSAADVY), Tyr1346 (SFDERQPyAHMNGGR).
  Evidence (PMID 8940173; in vitro): The insulin-like growth factor type I (IGF-I) receptor can become tyrosine phosphorylated and enzymatically activated either in response to ligand or because of the activity of the Src tyrosine kinaseWe mapped the sites of IGF-I receptor autophosphorylation to peptides representing three different receptor domains: tyrosines 943 and 950 in the juxtamembrane region; tyrosines 1131, 1135, and 1136 within the kinase domain; and tyrosine 1316 in the carboxyl-terminal domain.
  Evidence (PMID 7493944; Homo sapiens): Insulin and insulin-like growth factor (igf-i) receptors are heterotetrameric proteins consisting of two alpha-and two beta-subunits and members of the transmembrane tyrosine kinase receptors. Specific ligand binding to the receptor triggers a cascade of intracellular events, which begins with autophosphorylation of several tyrosine residues of the beta-subunit of the receptor.
  Evidence (PMID 7493944; in vitro): The insulin-like growth factor type I (IGF-I) receptor can become tyrosine phosphorylated and enzymatically activated either in response to ligand or because of the activity of the Src tyrosine kinase. We mapped the sites of IGF-I receptor autophosphorylation to peptides representing three different receptor domains: tyrosines 943 and 950 in the juxtamembrane region; tyrosines 1131, 1135, and 1136 within the kinase domain; and tyrosine 1316 in the carboxyl-terminal domain.

IGF1R up-regulates IRS1 by phosphorylation at Tyr941 (EETGTEEyMKMDLGP), Tyr896 (EPKSPGEyVNIEFGS), Tyr465 (GEEELSNyICMGGKG), Tyr632 (GRKGSGDyMPMSPKS), Tyr1179 (GLENGLNyIDLDLVK), Tyr989 (VPSSRGDyMTMQMSC), Tyr1229 (SSEDLSAyASISFQK), Tyr612 (TLHTDDGyMPMSPGV).
  Evidence (PMID 17827393; Homo sapiens): Furthermore, IGF-1 stimulates tyrosine phosphorylation of insulin receptor substrate-1 (IRS-1) and IRS-2 and their association with the p85 subunit of phosphoinositide-3 kinase (PI3K).
  Evidence (PMID 15829723; Homo sapiens, skeletal muscle): IGF-I binding to its receptor activates the kinase activity of the receptor, which then recruits the insulin response substrate-1, causing activation of phosphatidyl-inositol-3 kinase (PI3K) to phosphorylate Akt.
  Evidence (PMID 21798082; Homo sapiens): Binding of IGF1 to its receptor leads to activation of its intrinsic tyrosine kinase and autophosphorylation, thus generating docking sites for insulin receptor substrate (IRS), which is also phosphorylated by the IGF1 receptor.

IGF1R up-regulates PDPK1 by phosphorylation at Tyr373 (SEDDEDCyGNYDNLL), Tyr376 (DEDCYGNyDNLLSQF).
  Evidence (PMID 20643654; Homo sapiens): Previous studies indicate that optimal activation of PDK1 requires phosphorylation of Tyr373/376 (11, 12, 14, 17), and growth factor receptor activation leads to PDK1 recruitment to the plasma membrane, followed by sequential phosphorylation of Tyr9 and then Tyr373/376
  Evidence (PMID 20643654; Homo sapiens): Previous studies indicate that optimal activation of PDK1 requires phosphorylation of Tyr373/376, and growth factor receptor activation leads to PDK1 recruitment to the plasma membrane, followed by sequential phosphorylation of Tyr9 and then Tyr373/376
  Evidence (PMID 20044479; in vitro): IGF-1R Directly Interacts with and Phosphorylates PDK1 in Vitro
  Evidence (PMID 20044479; Homo sapiens): We have described that upon ligand binding, igf-1r directly interacts with and phosphorylates pdk1 at tyr373/376

IGF1R up-regulates PIK3R1 by binding.
  Evidence (PMID 18595745; Homo sapiens): Igf-1 activated both the pi3k and the extracellular signal-regulated kinase [?] (erk [?]) Pathways as evidenced by phosphorylation of either akt or erk1 [?]/2 (respectively)

MYOD1 (Myoblast determination protein 1) increases the expression of RB1 by transcriptional regulation.
  Evidence (PMID 10373569; Mus musculus): Here we report that, at the onset of differentiation, activation by MyoD of the Rb, p21, and cyclin D3 genes occurs in the absence of new protein synthesis and with the requirement of the p300 transcriptional coactivator.

MYOD1 increases the expression of MYOG by transcriptional regulation.
  Evidence (PMID 12694204; skeletal muscle): We conclude that MyoD is the major MRF that binds to the E-box from the myogenin promoter during differentiation.
  Evidence (PMID 18676376; Homo sapiens): provide a novel transcriptional paradigm for the first steps of myogenesis, where a calcineurin/NFATc3 pathway regulates myogenin induction in cooperation with MyoD during myogenesis.
  Evidence (PMID 15870273; Homo sapiens, muscle): We observed that the homeodomain factor pbx1, which cooperates with myod to stimulate myogenin expression, is constitutively bound to the myogenin promoter in a swi/snf-independent manner, suggesting a two-step mechanism in which myod initially interacts indirectly with the myogenin promoter and attracts chromatin-remodeling enzymes, which then facilitate direct binding by myod and other regulatory proteins.
  Evidence (PMID 15870273; skeletal muscle): We suggest that the interaction between MyoD and Pbx is necessary to initially target MyoD to the myogenin promoter

MYOD1 up-regulates Skeletal_muscle_differentiation (phenotype) (indirect).
  Evidence (PMID 8288123; Homo sapiens): The myogenic regulators myod, myogenin, myf5, and mrf4 share -80% amino acid identity within a basic helix-loop-helix (bHLH) motif that mediates dimerization and dna binding. [...] myogenic bHLH proteins form heterodimers with ubiquitous bHLH proteins, known as e proteins, and activate the transcription of muscle-specific genes by binding to the e-box consensus sequence (canntg) in muscle gene promoters and enhancers.

PPP3CB (Serine/threonine-protein phosphatase 2B catalytic subunit beta isoform) up-regulates the activity of NFATC2 by dephosphorylation at Ser180 (GSSASFIsDTFSPYT), Ser221 (PRTSPIMsPRTSLAE), Ser280 (RSPSPQPsSHVAPQD), Ser326 (PPKMWKTsPDPSPVS), Ser171 (PLCLSPAsSGSSASF), Ser168 (YREPLCLsPASSGSS), Ser177 (ASSGSSAsFISDTFS), Ser213 (QNIPAHYsPRTSPIM), Ser175 (SPASSGSsASFISDT), Ser172 (LCLSPASsGSSASFI), Ser276 (PQRSRSPsPQPSSHV), Ser274 (ASPQRSRsPSPQPSS), Ser268 (VALPPGAsPQRSRSP), Ser174 (LSPASSGsSASFISD), Ser217 (AHYSPRTsPIMSPRT).
  Evidence (PMID 11030334; Homo sapiens, HeLa cell): NFAT1 is phosphorylated on fourteen conserved phosphoserine residues in its regulatory domain, thirteen of which are dephosphorylated upon stimulation. Dephosphorylation of all thirteen residues is required to mask a nuclear export signal (NES), cause full exposure of a nuclear localization signal (NLS), and promote transcriptional activity

PPP3CB up-regulates NFATC2 by relocalization.
  Evidence (PMID 11062529; Homo sapiens, skeletal muscle): The ca2+ dependent phosphatase calcineurin induces cardiac and skeletal muscle hypertrophy by a process that involves nf-at nuclear translocation, and activation of mef2c.

PPP3CB up-regulates NFATC2 by dephosphorylation.
  Evidence (PMID 18676376; Homo sapiens): Calcineurin dephosphorylates members of the nuclear factor of activated T cells (NFAT)2 transcription factor family, allowing NFAT to translocate to the nucleus where it cooperates with other transcription factors to induce transcription of target genes.

PPP3CB up-regulates MEF2C (indirect).
  Evidence (PMID 11062529; Homo sapiens, skeletal muscle): The ca2+ dependent phosphatase calcineurin induces cardiac and skeletal muscle hypertrophy by a process that involves nf-at nuclear translocation, and activation of mef2c.

AKT1 (RAC-alpha serine/threonine-protein kinase) up-regulates the activity of AKT1 by phosphorylation at Ser246 (LSRERVFsEDRARFY), Thr72 (TERPRPNtFIIRCLQ).
  Evidence (PMID 16549426; in vitro): Autophosphorylation of Akt on Thr-72 and Ser-246 appeared to require prior phosphorylation of Akt on Thr-308 and Ser-473. Compared with wild-type Akt, Akt/T72A/S246A mutant exhibited markedly reduced basal Akt kinase activity and response to cellular stimulation by insulin-like growth factor-1, and also conferred less cellular resistance to doxorubicin-induced apoptosis.

AKT1 destabilizes FOXO3 by phosphorylation at Ser253 (APRRRAVsMDNSNKY), Ser315 (DFRSRTNsNASTVSG), Thr32 (QSRPRSCtWPLQRPE).
  Evidence (PMID 19951971): AKT phosphorylates FOXO3a at three conserved sites (Thr32, Ser253 and Ser315), therefore creating binding sites for the 14-3-3 chaperone proteins and leading to the active export of FOXO3a to the cytoplasm where it is targeted for proteasomal degradation.

AKT1 down-regulates the activity of GSK3B by phosphorylation at Ser9 (SGRPRTTsFAESCKP).
  Evidence (PMID 23552696; Homo sapiens): Active AKT, a common mediator of cell survival signals induced by radiation through multiple intracellular signaling pathways,11, 12 suppresses apoptosis. AKT positively regulates cyclin D1 expression through inactivation of glycogen synthase kinase 3beta (GSK3B). The AKT-mediated phosphorylation of glycogen synthase kinase 3b on serine9 decreases its kinase activity for Thr286 of cyclin D1, which inhibits the nuclear export and the cytoplasmic proteasomal degradation of cyclin D1
  Evidence (PMID 9373175; Homo sapiens, HEK-293 cell): Evidence that the inhibition of glycogen synthase kinase-3beta by IGF-1 is mediated by PDK1/PKB-induced phosphorylation of Ser-9

AKT1 down-regulates FOXO1 by relocalization.
  Evidence (PMID 18423396; Mus musculus, MEF cell): Akt1/PKBalpha was found to be the major regulator of phosphorylation and nuclear export of FoxO1, whose presence in the nucleus strongly attenuates adipocyte differentiation.

AKT1 up-regulates MEF2D (indirect).
  Evidence (PMID 10896679; Homo sapiens, myoblast, muscle, skeletal muscle): Two candidates that may function as mediators of pi3-k in the phosphorylation of mef2 proteins are pkb and big map kinase 1.

AKT1 up-regulates the activity of MEF2C (indirect).
  Evidence (PMID 10896679; Homo sapiens, myoblast, muscle, skeletal muscle): Two candidates that may function as mediators of pi3-k in the phosphorylation of mef2 proteins are pkb and big map kinase 1.

AKT1 down-regulates the activity of FOXO1 by phosphorylation at Ser256 (SPRRRAAsMDNNSKF), Thr24 (LPRPRSCtWPLPRPE).
  Evidence (PMID 18423396; Mus musculus, MEF cell): Akt1/PKBalpha was found to be the major regulator of phosphorylation and nuclear export ofFoxO1, whose presence in the nucleus strongly attenuates adipocyte differentiation.
  Evidence (PMID 10377430; in vitro, CV-1 cell): Here we show that the activation of phosphatidylinositol 3 (PI3) kinase by extracellular growth factors induces phosphorylation, nuclear export, and transcriptional inactivation of FKHR1, a member of the FKHR subclass of the forkhead family of transcription factors. Protein kinase B (PKB)/Akt, a key mediator of PI3 kinase signal transduction, phosphorylated recombinant FKHR1 in vitro at threonine-24 and serine-253. Mutants FKHR1(T24A), FKHR1(S253A), and FKHR1(T24A/S253A) were resistant to both PKB/Akt-mediated phosphorylation and PI3 kinase-stimulated nuclear export.

AKT1 up-regulates EP300 by phosphorylation at Ser1834 (MLRRRMAsMQRTGVV); target in P300/PCAF.
  Evidence (PMID 17964260; Homo sapiens, muscle): Akt1 and 2 promote the association of myod with p300 and pcaf acetyltransferases, via direct phosphorylation of p300.
  Evidence (PMID 16926151; Homo sapiens): We find that suberoylanilide hydroxamic acid stimulates akt activity, which is required to phosphorylate p300 at ser(1834). Akt-mediated phosphorylation of p300 dramatically increases its acetyltransferase activity

AKT1 destabilizes FOXO1 by phosphorylation.
  Evidence (PMID 21440011; Homo sapiens): Phosphorylation of FoxOs by Akt inhibits transcriptional functions of FoxOs and contributes to cell survival, growth and proliferation.The PI3K/Akt signaling regulates cell proliferation and survival in part by phosphorylating FoxOs to promote their interaction with 14-3-3 protein that results in nuclear exclusion and eventual ubiquitin proteasome pathway (UPP)-dependent degradation of FoxOs

AKT1 down-regulates the activity of FOXO3 by phosphorylation at Ser253 (APRRRAVsMDNSNKY), Ser315 (DFRSRTNsNASTVSG), Thr32 (QSRPRSCtWPLQRPE).
  Evidence (PMID 19188143; Homo sapiens): Akt-dependent phosphorylation of foxo3a (thr32, ser253, and ser315 for human foxo3) enhances foxo3a/14?3?3 Interaction and promotes foxo3a nuclear export to the cytoplasm, resulting in the repression of foxo3a transcriptional function
  Evidence (PMID 19188143; Homo sapiens): Akt-dependent phosphorylation of foxo3a (thr32, ser253, and ser315 for human foxo3) enhances foxo3a/14-3-3 Interaction and promotes foxo3a nuclear export to the cytoplasm, resulting in the repression of foxo3a transcriptional function
  Evidence (PMID 21798082; Homo sapiens): Akt inactivates protein degradation by phosphorylating and thus repressing the transcription factors of the foxo family, and stimulates protein synthesis via the mammalian target of rapamycin (mtor) and glycogen synthase kinase 3b (gsk3b).

AKT1 down-regulates the activity of GSK3B.
  Evidence (PMID 15829723; Homo sapiens, skeletal muscle): GSK-3beta activity can be inhibited by Akt phosphorylation (12), which may provide a mechanism for Akt to promote muscle growth through inhibition of the negative regulator GSK-3beta.

AKT1 down-regulates FOXO1 by phosphorylation at Ser319 (TFRPRTSsNASTISG).
  Evidence (PMID 11237865; Homo sapiens): The transcription factor, forkhead in rhabdomyosarcoma (FKHR), is phosphorylated at three amino acid residues (Thr-24, Ser-256 and Ser-319) by protein kinase b (PKB)alpha. FKHR (forkhead in rhabdomyosarcoma), AFX (all1 fused gene from chromosome x) and FKHRL1 (FKHR-like 1) are phosphorylated directly by PKB in cells, preventing them from stimulating gene transcription and leading to their exit from the nucleus.
  Evidence (PMID 21798082; Homo sapiens): Akt inactivates protein degradation by phosphorylating and thus repressing the transcription factors of the FoxO family, and stimulates protein synthesis via the mammalian target of rapamycin (mTOR) and glycogen synthase kinase 3b (GSK3B).

PPP3CC (Serine/threonine-protein phosphatase 2B catalytic subunit gamma isoform) up-regulates NFATC2 by relocalization.
  Evidence (PMID 11062529; Homo sapiens, skeletal muscle): The ca2+ dependent phosphatase calcineurin induces cardiac and skeletal muscle hypertrophy by a process that involves nf-at nuclear translocation, and activation of mef2c.

PPP3CC up-regulates the activity of NFATC2 by dephosphorylation at Ser180 (GSSASFIsDTFSPYT), Ser175 (SPASSGSsASFISDT), Ser217 (AHYSPRTsPIMSPRT), Ser213 (QNIPAHYsPRTSPIM), Ser168 (YREPLCLsPASSGSS), Ser326 (PPKMWKTsPDPSPVS), Ser276 (PQRSRSPsPQPSSHV), Ser177 (ASSGSSAsFISDTFS), Ser172 (LCLSPASsGSSASFI), Ser221 (PRTSPIMsPRTSLAE), Ser280 (RSPSPQPsSHVAPQD), Ser174 (LSPASSGsSASFISD), Ser268 (VALPPGAsPQRSRSP), Ser274 (ASPQRSRsPSPQPSS), Ser171 (PLCLSPAsSGSSASF).
  Evidence (PMID 11030334; Homo sapiens, HeLa cell): NFAT1 is phosphorylated on fourteen conserved phosphoserine residues in its regulatory domain, thirteen of which are dephosphorylated upon stimulation. Dephosphorylation of all thirteen residues is required to mask a nuclear export signal (NES), cause full exposure of a nuclear localization signal (NLS), and promote transcriptional activity

PPP3CC up-regulates NFATC2 by dephosphorylation.
  Evidence (PMID 18676376; Homo sapiens): Calcineurin dephosphorylates members of the nuclear factor of activated T cells (NFAT)2 transcription factor family, allowing NFAT to translocate to the nucleus where it cooperates with other transcription factors to induce transcription of target genes.

PPP3CC up-regulates MEF2C (indirect).
  Evidence (PMID 11062529; Homo sapiens, skeletal muscle): The ca2+ dependent phosphatase calcineurin induces cardiac and skeletal muscle hypertrophy by a process that involves nf-at nuclear translocation, and activation of mef2c.

PPP3CA (Protein phosphatase 3 catalytic subunit alpha) up-regulates the activity of NFATC2 by dephosphorylation at Ser180 (GSSASFIsDTFSPYT), Ser274 (ASPQRSRsPSPQPSS), Ser326 (PPKMWKTsPDPSPVS), Ser280 (RSPSPQPsSHVAPQD), Ser171 (PLCLSPAsSGSSASF), Ser175 (SPASSGSsASFISDT), Ser172 (LCLSPASsGSSASFI), Ser268 (VALPPGAsPQRSRSP), Ser168 (YREPLCLsPASSGSS), Ser276 (PQRSRSPsPQPSSHV), Ser213 (QNIPAHYsPRTSPIM), Ser217 (AHYSPRTsPIMSPRT), Ser221 (PRTSPIMsPRTSLAE), Ser174 (LSPASSGsSASFISD), Ser177 (ASSGSSAsFISDTFS).
  Evidence (PMID 11030334; Homo sapiens, HeLa cell): NFAT1 is phosphorylated on fourteen conserved phosphoserine residues in its regulatory domain, thirteen of which are dephosphorylated upon stimulation. Dephosphorylation of all thirteen residues is required to mask a nuclear export signal (NES), cause full exposure of a nuclear localization signal (NLS), and promote transcriptional activity

PPP3CA up-regulates MEF2C (indirect).
  Evidence (PMID 11062529; Homo sapiens, skeletal muscle): The ca2+ dependent phosphatase calcineurin induces cardiac and skeletal muscle hypertrophy by a process that involves nf-at nuclear translocation, and activation of mef2c.

PPP3CA up-regulates NFATC2 by dephosphorylation.
  Evidence (PMID 18676376; Homo sapiens): Calcineurin dephosphorylates members of the nuclear factor of activated T cells (NFAT)2 transcription factor family, allowing NFAT to translocate to the nucleus where it cooperates with other transcription factors to induce transcription of target genes.
  Evidence (PMID 21880741; Homo sapiens): Calcineurin directly dephosphorylates nfat resulting in the nuclear import of nfat.

PPP3CA up-regulates NFATC2 by relocalization.
  Evidence (PMID 11062529; Homo sapiens): The ca2+ dependent phosphatase calcineurin induces cardiac and skeletal muscle hypertrophy by a process that involves nf-at nuclear translocation, and activation of mef2c.

CAMK4 (Calcium/calmodulin-dependent protein kinase type IV) down-regulates the activity of GSK3B by phosphorylation at Ser9 (SGRPRTTsFAESCKP).
  Evidence (PMID 32531122; Homo sapiens): CAMK4 phosphorylates GSK3β at serine 9, which leads to its inactivation. xref Accordingly, we examined the levels of phosphorylated GSK3β at serine 9 (pGSK3β-ser9) in podocytes exposed to IgG from TG patients and calculated the ratio of pGSK3β-ser9 to total GSK3β.

CAMK4 down-regulates HDAC4 by phosphorylation.
  Evidence (PMID 11062529; Homo sapiens): Mckinsey et al. report that calcium/calmodulin-dependent kinase (camk), stimulates myogenesis and prevents formation of mef2/hdac complexes by inducing phosphorylation and nuclear export of hdacs 4 and 5.

CAMK4 down-regulates the activity of HDAC4 by phosphorylation at Ser467 (RPLGRTQsAPLPQNA), Ser632 (RPLSRAQsSPASATF).
  Evidence (PMID 11470791; U2-OS cell): CaMKIV phosphorylates HDAC4 in vitro and promotes its nuclear-cytoplasmic shuttling in vivo.   Thus, CaMKIV can phosphorylate HDAC4 at Ser-467 and/or Ser-632 in vitro.   Collectively, our results suggest that CaMKIV reverses the transcriptional repression activity of HDAC4 by stimulating the mobilization of HDAC4 out of the nucleus.

CAMK4 down-regulates HDAC5 by phosphorylation at Ser498 (RPLSRTQsSPLPQSP), Ser259 (FPLRKTAsEPNLKVR).
  Evidence (PMID 11114197; Homo sapiens, muscle): Camk phosphorylates serines -259 and -498 in hdac5, which subsequently serve as docking sites for 14-3-3. Our studies suggest that 14-3-3 binding to hdac5 is required for camk-dependent disruption of mef2hdac complexes and nuclear export of hdac5, and implicate 14-3-3 as a signal-dependent regulator of muscle cell differentiation.Recently, camkiv, a calcium-calmodulindependent protein kinase, was also shown to activate mef2s by dissociating class ii histone deacetylases (e.g., Hdac5) from mef2s, thus relieving the transcriptional repressive effect of hdacs.
  Evidence (PMID 12058061; Homo sapiens, muscle, skeletal muscle): Recently, camkiv, a calcium-calmodulindependent protein kinase, was also shown to activate mef2s by dissociating class ii histone deacetylases (e.g., Hdac5) from mef2s, thus relieving the transcriptional repressive effect of hdacs.

PDPK1 (3-phosphoinositide-dependent protein kinase 1) up-regulates AKT1 by phosphorylation at Ser473 (RPHFPQFsYSASGTA), Thr308 (KDGATMKtFCGTPEY).
  Evidence (PMID 10226025; Homo sapiens, brain): We have partially purified a kinase from brain extract that phosphorylates Ser473 of PKBalpha in a PtdIns(3,4,5)P3-dependent manner and that is immunoprecipitated with PDK1 antibodies.
  Evidence (PMID 21798082; Homo sapiens): Pip3 acts in turn as a docking site for two kinases, phosphoinositidedependent kinase 1 (pdk1) and akt, and the subsequent phosphorylation of akt at serine 308 by pdk1, leading to akt activation.
  Evidence (PMID 12167717; Homo sapiens): Together, these results suggest a mechanism in which 3' phosphoinositide lipid-dependent translocation of pkb to the plasma membrane promotes serine 473 phosphorylation, which is, in turn, necessary for pdk1-mediated phosphorylation of threonine 308 and, consequentially, full pkb activation.
  Evidence (PMID 10226025; Homo sapiens, brain): Protein kinase b (pkb) is activated by phosphorylation of thr308 and of ser473. Thr308 is phosphorylated by the 3-phosphoinositide-dependent protein kinase-1 (pdk1) but the identity of the kinase that phosphorylates ser473 (provisionally termed pdk2) is unknown.
  Evidence (PMID 12808134; Homo sapiens): Akt1 and akt2 are phosphorylated and activated by the protein kinase pdk1 at thr-308 or thr-309, respectively, in the activation t-loop, and further activation occurs through phosphorylation at ser-473 or ser-474, respectively. In this paper, we demonstrate that this is indeed the case, and report the purification and initial characterization of a 3 phosphoinositide-dependent protein kinase, pdk1, which activates pkb by phosphorylating it at thr308. Akt is directly phosphorylated and activated by pdk1. Akt/pkb activation requires the phosphorylation of thr308 in the activation loop by the phosphoinositide-dependent kinase 1 (pdk1).

PDPK1 up-regulates the activity of AKT1 by phosphorylation at Thr308 (KDGATMKtFCGTPEY).
  Evidence (PMID 19951971): PIP3 recruits PDK1 and AKT to the plasma membrane, where PDK1 phosphorylates AKT on Thr308 in the activation loop of the kinase domain.
  Evidence (PMID 15718470; Homo sapiens, HeLa cell): Akt/PKB activation requires the phosphorylation of Thr308 in the activation loop by the phosphoinositide-dependent kinase 1 (PDK1) and Ser473 within the carboxyl-terminal hydrophobic motif by an unknown kinase.

PDPK1 destabilizes PDPK1 by phosphorylation at Ser241 (SKQARANsFVGTAQY).
  Evidence (PMID 12177059; in vitro): PDK1 kinase activity is negatively regulated by binding to 14-3-3 through the PDK1 autophosphorylation site Ser-241. PDK1 binds to 14-3-3 in vivo and in vitro through the residues surrounding the autophosphorylation site Ser-241 and that the association is achieved only when Ser-241 has been phosphorylated

Genes: AKT1, CAMK4, CAMKK1, CCND1, CCNE2, CDK2, CDK4, EP300, FBXO32, FOXO1, FOXO3, GSK3B, HDAC4, HDAC5, IGF1, IGF1R, IRS1, MEF2A, MEF2C, MEF2D, MYF6, MYH1, MYH2, MYOD1, MYOG, NFATC2, P62158, PDPK1, PIK3CA, PIK3R1, PPP3CA, PPP3CB, PPP3CC, RB1, TRIM63